The 4 TMS Phage Infection Protein possibly involved in LPS Export (4PIP) Family (TC 9.B.285)

Transporter Classification Database family. Class 9: Incompletely Characterized Transport Systems; subclass 9.B: Putative transport proteins.

The 4 TMS Phage Infection Protein (possibly involved in LPS export) (4PIP) Family This is the DUF4345 family, members of which probably all have 4 TMSs, although several members are predicted to have 3 TMSs, where the central two TMSs of the 4 TMS proteins are predicted to be one TMS. The family is quite large with numerous members from a wide variety of bacteria. One of them, (9.B.285.1.1) been shown to be essential for phage infection in Agrobacterium, and it may play a role in LPS biosynthesis or export (Gonzalez et al. 2018).